Curated chemical-gene interactions, Comparative Toxicogenomics Database (part 2 of 3)
Organism: Homo sapiens

- the compound inhibits the reaction [[Cadmium Chloride results in increased abundance of Cadmium] which results in increased palmitoylation of H3C7 protein] (PMID 38195004)
- the compound inhibits the reaction [[Cadmium Chloride results in increased abundance of Cadmium] which results in increased palmitoylation of H4C15 protein] (PMID 38195004)
- the compound inhibits the reaction [[Cadmium Chloride results in increased abundance of Cadmium] which results in increased palmitoylation of HACD3 protein] (PMID 38195004)
- the compound inhibits the reaction [[Cadmium Chloride results in increased abundance of Cadmium] which results in increased palmitoylation of HAS2 protein] (PMID 38195004)
- the compound inhibits the reaction [[Cadmium Chloride results in increased abundance of Cadmium] which results in increased palmitoylation of HBA2 protein] (PMID 38195004)
- the compound inhibits the reaction [[Cadmium Chloride results in increased abundance of Cadmium] which results in increased palmitoylation of HBB protein] (PMID 38195004)
- the compound inhibits the reaction [[Cadmium Chloride results in increased abundance of Cadmium] which results in increased palmitoylation of HMOX2 protein] (PMID 38195004)
- the compound inhibits the reaction [[Cadmium Chloride results in increased abundance of Cadmium] which results in increased palmitoylation of HNRNPA2B1 protein] (PMID 38195004)
- the compound inhibits the reaction [[Cadmium Chloride results in increased abundance of Cadmium] which results in increased palmitoylation of HNRNPH1 protein] (PMID 38195004)
- the compound inhibits the reaction [[Cadmium Chloride results in increased abundance of Cadmium] which results in increased palmitoylation of HRG protein] (PMID 38195004)
- the compound inhibits the reaction [[Cadmium Chloride results in increased abundance of Cadmium] which results in increased palmitoylation of HSF2 protein] (PMID 38195004)
- the compound inhibits the reaction [[Cadmium Chloride results in increased abundance of Cadmium] which results in increased palmitoylation of HSP90AB2P protein] (PMID 38195004)
- the compound inhibits the reaction [[Cadmium Chloride results in increased abundance of Cadmium] which results in increased palmitoylation of HSPB1 protein] (PMID 38195004)
- the compound inhibits the reaction [[Cadmium Chloride results in increased abundance of Cadmium] which results in increased palmitoylation of HSPH1 protein] (PMID 38195004)
- the compound inhibits the reaction [[Cadmium Chloride results in increased abundance of Cadmium] which results in increased palmitoylation of HUWE1 protein] (PMID 38195004)
- the compound inhibits the reaction [[Cadmium Chloride results in increased abundance of Cadmium] which results in increased palmitoylation of IDH2 protein] (PMID 38195004)
- the compound promotes the reaction [Tretinoin results in increased expression of IFIT3 mRNA] (PMID 30076181)
- the compound inhibits the reaction [[Cadmium Chloride results in increased abundance of Cadmium] which results in increased palmitoylation of IKBIP protein] (PMID 38195004)
- the compound inhibits the reaction [[Cadmium Chloride results in increased abundance of Cadmium] which results in increased palmitoylation of IPO7 protein] (PMID 38195004)
- the compound promotes the reaction [Tretinoin results in increased expression of IRF1 mRNA] (PMID 30076181)
- the compound inhibits the reaction [[Cadmium Chloride results in increased abundance of Cadmium] which results in increased palmitoylation of ITGA5 protein] (PMID 38195004)
- the compound inhibits the reaction [[Cadmium Chloride results in increased abundance of Cadmium] which results in increased palmitoylation of ITGAV protein] (PMID 38195004)
- the compound inhibits the reaction [[Cadmium Chloride results in increased abundance of Cadmium] which results in increased palmitoylation of ITM2C protein] (PMID 38195004)
- the compound inhibits the reaction [[Cadmium Chloride results in increased abundance of Cadmium] which results in increased palmitoylation of JUP protein] (PMID 38195004)
- the compound inhibits the reaction [[Cadmium Chloride results in increased abundance of Cadmium] which results in increased palmitoylation of KCNMA1 protein] (PMID 38195004)
- the compound inhibits the reaction [[Cadmium Chloride results in increased abundance of Cadmium] which results in increased palmitoylation of KIAA1217 protein] (PMID 38195004)
- the compound inhibits the reaction [[Cadmium Chloride results in increased abundance of Cadmium] which results in increased palmitoylation of KIAA2013 protein] (PMID 38195004)
- the compound inhibits the reaction [[Cadmium Chloride results in increased abundance of Cadmium] which results in increased palmitoylation of KIDINS220 protein] (PMID 38195004)
- the compound inhibits the reaction [[Cadmium Chloride results in increased abundance of Cadmium] which results in increased palmitoylation of KNTC1 protein] (PMID 38195004)
- the compound inhibits the reaction [[Cadmium Chloride results in increased abundance of Cadmium] which results in increased palmitoylation of KPNA6 protein] (PMID 38195004)
- the compound inhibits the reaction [[Cadmium Chloride results in increased abundance of Cadmium] which results in increased palmitoylation of KRT1 protein] (PMID 38195004)
- the compound inhibits the reaction [[Cadmium Chloride results in increased abundance of Cadmium] which results in increased palmitoylation of KRT31 protein] (PMID 38195004)
- the compound inhibits the reaction [[Cadmium Chloride results in increased abundance of Cadmium] which results in increased palmitoylation of KRT83 protein] (PMID 38195004)
- the compound inhibits the reaction [[Cadmium Chloride results in increased abundance of Cadmium] which results in increased palmitoylation of KRT9 protein] (PMID 38195004)
- the compound inhibits the reaction [[Cadmium Chloride results in increased abundance of Cadmium] which results in increased palmitoylation of LAMB1 protein] (PMID 38195004)
- the compound inhibits the reaction [[Cadmium Chloride results in increased abundance of Cadmium] which results in increased palmitoylation of LAMB2 protein] (PMID 38195004)
- the compound inhibits the reaction [[Cadmium Chloride results in increased abundance of Cadmium] which results in increased palmitoylation of LAMP1 protein] (PMID 38195004)
- the compound inhibits the reaction [[Cadmium Chloride results in increased abundance of Cadmium] which results in increased palmitoylation of LAMP2 protein] (PMID 38195004)
- the compound inhibits the reaction [[Cadmium Chloride results in increased abundance of Cadmium] which results in increased palmitoylation of LARS1 protein] (PMID 38195004)
- the compound inhibits the reaction [[Cadmium Chloride results in increased abundance of Cadmium] which results in increased palmitoylation of LBR protein] (PMID 38195004)
- the compound inhibits the reaction [[Cadmium Chloride results in increased abundance of Cadmium] which results in increased palmitoylation of LHFPL2 protein] (PMID 38195004)
- the compound inhibits the reaction [[Cadmium Chloride results in increased abundance of Cadmium] which results in increased palmitoylation of LMAN1 protein] (PMID 38195004)
- the compound inhibits the reaction [[Cadmium Chloride results in increased abundance of Cadmium] which results in increased palmitoylation of LRRC15 protein] (PMID 38195004)
- the compound inhibits the reaction [[Cadmium Chloride results in increased abundance of Cadmium] which results in increased palmitoylation of LRRC59 protein] (PMID 38195004)
- the compound promotes the reaction [Tretinoin results in increased expression of LY6E mRNA] (PMID 30076181)
- the compound inhibits the reaction [[Cadmium Chloride results in increased abundance of Cadmium] which results in increased palmitoylation of MAB21L4 protein] (PMID 38195004)
- the compound inhibits the reaction [[Cadmium Chloride results in increased abundance of Cadmium] which results in increased palmitoylation of MAT2B protein] (PMID 38195004)
- the compound inhibits the reaction [[Cadmium Chloride results in increased abundance of Cadmium] which results in increased palmitoylation of MCM6 protein] (PMID 38195004)
- the compound inhibits the reaction [[Cadmium Chloride results in increased abundance of Cadmium] which results in increased palmitoylation of MED27 protein] (PMID 38195004)
- the compound inhibits the reaction [[Cadmium Chloride results in increased abundance of Cadmium] which results in increased palmitoylation of MGST1 protein] (PMID 38195004)
- the compound inhibits the reaction [[Cadmium Chloride results in increased abundance of Cadmium] which results in increased palmitoylation of MIF protein] (PMID 38195004)
- the compound inhibits the reaction [[Cadmium Chloride results in increased abundance of Cadmium] which results in increased expression of MMP2 mRNA] (PMID 38195004)
- the compound inhibits the reaction [[Cadmium Chloride results in increased abundance of Cadmium] which results in increased palmitoylation of MOXD1 protein] (PMID 38195004)
- the compound promotes the reaction [Tretinoin results in decreased expression of MPO mRNA] (PMID 30076181)
- the compound inhibits the reaction [[Cadmium Chloride results in increased abundance of Cadmium] which results in increased palmitoylation of MTDH protein] (PMID 38195004)
- the compound inhibits the reaction [[Cadmium Chloride results in increased abundance of Cadmium] which results in increased palmitoylation of MYH14 protein] (PMID 38195004)
- the compound inhibits the reaction [[Cadmium Chloride results in increased abundance of Cadmium] which results in increased palmitoylation of MYO1B protein] (PMID 38195004)
- the compound inhibits the reaction [[Cadmium Chloride results in increased abundance of Cadmium] which results in increased palmitoylation of MYO1C protein] (PMID 38195004)
- the compound inhibits the reaction [[Cadmium Chloride results in increased abundance of Cadmium] which results in increased palmitoylation of NACA protein] (PMID 38195004)
- the compound inhibits the reaction [[Cadmium Chloride results in increased abundance of Cadmium] which results in increased palmitoylation of NAP1L1 protein] (PMID 38195004)
- the compound inhibits the reaction [[Cadmium Chloride results in increased abundance of Cadmium] which results in increased palmitoylation of NCKAP1 protein] (PMID 38195004)
- the compound inhibits the reaction [[Cadmium Chloride results in increased abundance of Cadmium] which results in increased palmitoylation of NCL protein] (PMID 38195004)
- the compound inhibits the reaction [[Cadmium Chloride results in increased abundance of Cadmium] which results in increased palmitoylation of NCOA1 protein] (PMID 38195004)
- the compound inhibits the reaction [[Cadmium Chloride results in increased abundance of Cadmium] which results in increased palmitoylation of NDUFS8 protein] (PMID 38195004)
- the compound inhibits the reaction [[Cadmium Chloride results in increased abundance of Cadmium] which results in increased palmitoylation of NDUFV1 protein] (PMID 38195004)
- the compound inhibits the reaction [[Cadmium Chloride results in increased abundance of Cadmium] which results in increased palmitoylation of NEK9 protein] (PMID 38195004)
- the compound inhibits the reaction [[Cadmium Chloride results in increased abundance of Cadmium] which results in increased palmitoylation of NME2 protein] (PMID 38195004)
- the compound inhibits the reaction [[Cadmium Chloride results in increased abundance of Cadmium] which results in increased palmitoylation of NPC1 protein] (PMID 38195004)
- the compound inhibits the reaction [[Cadmium Chloride results in increased abundance of Cadmium] which results in increased palmitoylation of NPLOC4 protein] (PMID 38195004)
- the compound inhibits the reaction [[Cadmium Chloride results in increased abundance of Cadmium] which results in increased palmitoylation of OAT protein] (PMID 38195004)
- the compound inhibits the reaction [[Cadmium Chloride results in increased abundance of Cadmium] which results in increased palmitoylation of OXGR1 protein] (PMID 38195004)
- the compound inhibits the reaction [[Cadmium Chloride results in increased abundance of Cadmium] which results in increased palmitoylation of P4HA1 protein] (PMID 38195004)
- the compound inhibits the reaction [[Cadmium Chloride results in increased abundance of Cadmium] which results in increased palmitoylation of PABPC1 protein] (PMID 38195004)
- the compound inhibits the reaction [[Cadmium Chloride results in increased abundance of Cadmium] which results in increased palmitoylation of PACC1 protein] (PMID 38195004)
- the compound inhibits the reaction [[Cadmium Chloride results in increased abundance of Cadmium] which results in increased palmitoylation of PARP1 protein] (PMID 38195004)
- the compound inhibits the reaction [[Cadmium Chloride results in increased abundance of Cadmium] which results in increased palmitoylation of PBK protein] (PMID 38195004)
- the compound inhibits the reaction [[Cadmium Chloride results in increased abundance of Cadmium] which results in increased palmitoylation of PCNA protein] (PMID 38195004)
- the compound inhibits the reaction [[Cadmium Chloride results in increased abundance of Cadmium] which results in increased palmitoylation of PDCD6IP protein] (PMID 38195004)
- the compound inhibits the reaction [[Cadmium Chloride results in increased abundance of Cadmium] which results in increased palmitoylation of PDE6C protein] (PMID 38195004)
- the compound inhibits the reaction [[Cadmium Chloride results in increased abundance of Cadmium] which results in increased palmitoylation of PDIA6 protein] (PMID 38195004)
- the compound inhibits the reaction [[Cadmium Chloride results in increased abundance of Cadmium] which results in increased palmitoylation of PDLIM5 protein] (PMID 38195004)
- the compound inhibits the reaction [[Cadmium Chloride results in increased abundance of Cadmium] which results in increased palmitoylation of PGD protein] (PMID 38195004)
- the compound inhibits the reaction [[Cadmium Chloride results in increased abundance of Cadmium] which results in increased palmitoylation of PGLS protein] (PMID 38195004)
- the compound inhibits the reaction [[Cadmium Chloride results in increased abundance of Cadmium] which results in increased palmitoylation of PHGDH protein] (PMID 38195004)
- the compound inhibits the reaction [[Cadmium Chloride results in increased abundance of Cadmium] which results in increased palmitoylation of PI4K2A protein] (PMID 38195004)
- the compound inhibits the reaction [[Cadmium Chloride results in increased abundance of Cadmium] which results in increased palmitoylation of PI4K2B protein] (PMID 38195004)
- the compound inhibits the reaction [[Cadmium Chloride results in increased abundance of Cadmium] which results in increased palmitoylation of PIEZO1 protein] (PMID 38195004)
- the compound inhibits the reaction [[Cadmium Chloride results in increased abundance of Cadmium] which results in increased palmitoylation of PLBD2 protein] (PMID 38195004)
- the compound inhibits the reaction [[Cadmium Chloride results in increased abundance of Cadmium] which results in increased palmitoylation of PLD3 protein] (PMID 38195004)
- the compound inhibits the reaction [[Cadmium Chloride results in increased abundance of Cadmium] which results in increased palmitoylation of PLIN3 protein] (PMID 38195004)
- the compound inhibits the reaction [[Cadmium Chloride results in increased abundance of Cadmium] which results in increased palmitoylation of PLOD2 protein] (PMID 38195004)
- the compound inhibits the reaction [[Cadmium Chloride results in increased abundance of Cadmium] which results in increased palmitoylation of PLP2 protein] (PMID 38195004)
- the compound inhibits the reaction [[Cadmium Chloride results in increased abundance of Cadmium] which results in increased palmitoylation of PLPP7 protein] (PMID 38195004)
- the compound inhibits the reaction [[Cadmium Chloride results in increased abundance of Cadmium] which results in increased palmitoylation of PLRG1 protein] (PMID 38195004)
- the compound inhibits the reaction [[Cadmium Chloride results in increased abundance of Cadmium] which results in increased palmitoylation of PLSCR3 protein] (PMID 38195004)
- the compound inhibits the reaction [[Cadmium Chloride results in increased abundance of Cadmium] which results in increased palmitoylation of PLXNB2 protein] (PMID 38195004)
- the compound inhibits the reaction [[Cadmium Chloride results in increased abundance of Cadmium] which results in increased palmitoylation of POLR2B protein] (PMID 38195004)
- the compound inhibits the reaction [[Cadmium Chloride results in increased abundance of Cadmium] which results in increased palmitoylation of PPAT protein] (PMID 38195004)
- the compound inhibits the reaction [[Cadmium Chloride results in increased abundance of Cadmium] which results in increased palmitoylation of PPP1CA protein] (PMID 38195004)
- the compound inhibits the reaction [[Cadmium Chloride results in increased abundance of Cadmium] which results in increased palmitoylation of PPP2R1A protein] (PMID 38195004)
- the compound inhibits the reaction [[Cadmium Chloride results in increased abundance of Cadmium] which results in increased palmitoylation of PRDX6 protein] (PMID 38195004)
- the compound inhibits the reaction [[Cadmium Chloride results in increased abundance of Cadmium] which results in increased palmitoylation of PREP protein] (PMID 38195004)
- the compound inhibits the reaction [[Cadmium Chloride results in increased abundance of Cadmium] which results in increased palmitoylation of PRKCSH protein] (PMID 38195004)
- the compound inhibits the reaction [[Cadmium Chloride results in increased abundance of Cadmium] which results in increased palmitoylation of PRMT1 protein] (PMID 38195004)
- the compound inhibits the reaction [[Cadmium Chloride results in increased abundance of Cadmium] which results in increased palmitoylation of PSMB2 protein] (PMID 38195004)
- the compound inhibits the reaction [[Cadmium Chloride results in increased abundance of Cadmium] which results in increased palmitoylation of PSMB3 protein] (PMID 38195004)
- the compound inhibits the reaction [[Cadmium Chloride results in increased abundance of Cadmium] which results in increased palmitoylation of PSMC1 protein] (PMID 38195004)
- the compound inhibits the reaction [[Cadmium Chloride results in increased abundance of Cadmium] which results in increased palmitoylation of PSMC2 protein] (PMID 38195004)
- the compound inhibits the reaction [[Cadmium Chloride results in increased abundance of Cadmium] which results in increased palmitoylation of PSMC3 protein] (PMID 38195004)
- the compound inhibits the reaction [[Cadmium Chloride results in increased abundance of Cadmium] which results in increased palmitoylation of PSMD14 protein] (PMID 38195004)
- the compound inhibits the reaction [[Cadmium Chloride results in increased abundance of Cadmium] which results in increased palmitoylation of PSMD6 protein] (PMID 38195004)
- the compound inhibits the reaction [[Cadmium Chloride results in increased abundance of Cadmium] which results in increased palmitoylation of PTK7 protein] (PMID 38195004)
- the compound inhibits the reaction [[Cadmium Chloride results in increased abundance of Cadmium] which results in increased palmitoylation of PTPN11 protein] (PMID 38195004)
- the compound inhibits the reaction [[Cadmium Chloride results in increased abundance of Cadmium] which results in increased palmitoylation of PTPRO protein] (PMID 38195004)
- the compound inhibits the reaction [[Cadmium Chloride results in increased abundance of Cadmium] which results in increased palmitoylation of PTRH2 protein] (PMID 38195004)
- the compound inhibits the reaction [[Cadmium Chloride results in increased abundance of Cadmium] which results in increased palmitoylation of RAB1A protein] (PMID 38195004)

Compound: 2-bromopalmitate (MeSH C022776)
